Reaction: NAD(P) + 15-dehydro-13,14-dihydro-prostaglandin E3 = 15-dehydro-prostaglandin E3 + NAD(P)H
Not balanced or not checked.
Compounds:
- NAD(P) (MNXM137; metacycM:NAD-P-OR-NOP), C21H25N7O14P2*, charge -1, SMILES [*]O[C@@H]1[C@H](O)[C@@H](COP(=O)([O-])OP(=O)([O-])OC[C@H]2O[C@@H]([N+]3=CC=CC(C(N)=O)=C3)[C@H](O)[C@@H]2O)O[C@H]1N1C=NC2=C(N)N=CN=C21
- 15-dehydro-13,14-dihydro-prostaglandin E3 (MNXM1559885; metacycM:CPD-26014), C20H29O5, charge -1, SMILES CC/C=C\CC(=O)CC[C@H]1[C@H](O)CC(=O)[C@@H]1C/C=C\CCCC(=O)[O-]
- 15-dehydro-prostaglandin E3 (MNXM1559884; metacycM:CPD-26013), C20H27O5, charge -1, SMILES CC/C=C\CC(=O)/C=C/[C@H]1[C@H](O)CC(=O)[C@@H]1C/C=C\CCCC(=O)[O-]
- NAD(P)H (MNXM162231; metacycM:NADH-P-OR-NOP), C21H26N7O14P2*, charge -2, SMILES [*]O[C@@H]1[C@H](O)[C@@H](COP(=O)([O-])OP(=O)([O-])OC[C@H]2O[C@@H](N3C=CCC(C(N)=O)=C3)[C@H](O)[C@@H]2O)O[C@H]1N1C=NC2=C1N=CN=C2N

The same reaction in each source database:
- MetaCyc: 15-dehydro-13,14-dihydro-prostaglandin E3 + NAD(P)+ <= 15-dehydro-prostaglandin E3 + NAD(P)H + H+

Names: 15-oxoprostaglandin 13-reductase
EC numbers: 1.3.1.48 (15-oxoprostaglandin 13-reductase)
Source identifiers: MetaCyc RXN-23488
MetaNetX MNXR200076
